Organism: Apis mellifera (Honeybee)

Sub-pathway: L-cysteine from L-homocysteine and L-serine
Step 1 of 2: Cystathionine beta-synthase, gene CBS, UniProt Q2V0C9, EC 4.2.1.22
  L-homocysteine + L-serine = L,L-cystathionine + H2O [RHEA:10112] PMID:29275181
  Cofactors: pyridoxal 5'-phosphate
  Regulation: Has no response to S-adenosyl-methionine/AdoMet, unlike mammalian orthologs (PubMed:29275181). Binds non-covalently to a heme group that may control the redox sensitivity of the enzyme (By similarity).
  Function: Hydro-lyase catalyzing the first step of the transsulfuration pathway, where the hydroxyl group of L-serine is displaced by L-homocysteine in a beta-replacement reaction to form L-cystathionine, the precursor of L-cysteine.
  Evidence for the pathway: experimental (PMID:29275181)

Pathway: L-cysteine biosynthesis (amino-acid biosynthesis) in Apis mellifera (Honeybee).
